Folate biosynthesis (KEGG pathway; reactions matched in BKMS-react)

- sepiapterin reductase (L-erythro-7,8-dihydrobiopterin forming) (EC 1.1.1.153) [Homo sapiens SPR; Mus musculus Spr]; carbonyl reductase (NADPH) (EC 1.1.1.184) [Homo sapiens CBR1, CBR3, DHRS4; Mus musculus Cbr1, Cbr2, Cbr3, Dhrs4]; 3alpha(or 20beta)-hydroxysteroid dehydrogenase (EC 1.1.1.53) [Homo sapiens AKR1C1, AKR1C3, AKR1C4, DHRS9, HSD17B6, HSD17B10, RDH16, RDH5; Mus musculus Dhrs9, Hsd17b6, Hsd17b10, Rdh16, Rdh5]: L-erythro-7,8-dihydrobiopterin + NADP+ = sepiapterin + NADPH + H+
   note: natural substrates
   ids: KEGG R02975; MetaCyc SEPIAPTERIN-REDUCTASE-RXN; SABIO-RK 2829; BRENDA BR29218
- pyrimidodiazepine synthase (EC 1.5.4.1): 2-amino-6-acetyl-3,7,8,9-tetrahydro-3H-pyrimido[4,5-b][1,4]diazepin-4-one + glutathione disulfide + H2O = 6-pyruvoyltetrahydropterin + 2 glutathione
   note: natural substrates
   ids: KEGG R03984; MetaCyc 1.5.4.1-RXN; BRENDA BR40353
- dihydropteroate synthase (EC 2.5.1.15) [Saccharomyces cerevisiae S288C FOL1; Escherichia coli K-12 folP; Arabidopsis thaliana CytHPPK/DHPS, MitHPPK/DHPS; Bacillus subtilis subsp. subtilis str. 168 sul]: (7,8-dihydropterin-6-yl)methyl diphosphate + 4-aminobenzoate = diphosphate + 7,8-dihydropteroate
   note: natural substrates
   ids: KEGG R03067; MetaCyc H2PTEROATESYNTH-RXN; SABIO-RK 2910; BRENDA BR47663
- 2-amino-4-hydroxy-6-hydroxymethyldihydropteridine diphosphokinase (EC 2.7.6.3) [Saccharomyces cerevisiae S288C FOL1; Escherichia coli K-12 folK; Arabidopsis thaliana CytHPPK/DHPS, MitHPPK/DHPS; Bacillus subtilis subsp. subtilis str. 168 folK]: ATP + 6-hydroxymethyl-7,8-dihydropterin = AMP + 6-hydroxymethyl-7,8-dihydropterin diphosphate
   note: natural substrates
   ids: KEGG R03503; MetaCyc H2PTERIDINEPYROPHOSPHOKIN-RXN; SABIO-RK 3292; BRENDA BR47856
- aminodeoxychorismate synthase (EC 2.6.1.85) [Saccharomyces cerevisiae S288C ABZ1; Escherichia coli K-12 pabA, pabB; Arabidopsis thaliana ADCS; Bacillus subtilis subsp. subtilis str. 168 pabA, pabB]: chorismate + L-glutamine = 4-amino-4-deoxychorismate + L-glutamate
   note: two-step reaction (see R00256 + R05552); natural substrates
   ids: KEGG R01716; MetaCyc PABASYN-RXN; SABIO-RK 1828; BRENDA BR47979
- 6-pyruvoyltetrahydropterin synthase (EC 4.2.3.12) [Homo sapiens PTS; Mus musculus Pts]: 7,8-dihydroneopterin 3'-triphosphate = 6-pyruvoyl-5,6,7,8-tetrahydropterin + triphosphate
   note: natural substrates
   ids: KEGG R04286; MetaCyc 4.2.3.12-RXN; SABIO-RK 9435; BRENDA BR48350
- no enzyme assigned; dihydroneopterin triphosphate diphosphatase (EC 3.6.1.67) [Escherichia coli K-12 nudB; Arabidopsis thaliana NUDT1]: 7,8-dihydroneopterin 3'-triphosphate + H2O = 7,8-dihydroneopterin 3'-phosphate + diphosphate
   note: natural substrates
   ids: KEGG R04638; MetaCyc H2NEOPTERINP3PYROPHOSPHOHYDRO-RXN; SABIO-RK 10428; BRENDA BR51137
- alkaline phosphatase (EC 3.1.3.1) [Homo sapiens ALPP, ALPI, ALPG, ALPL; Mus musculus Iap, Alpg, Alpl; Saccharomyces cerevisiae S288C PHO8; Escherichia coli K-12 phoA; Bacillus subtilis subsp. subtilis str. 168 phoB, phoA, phoD]: 7,8-Dihydroneopterin 3'-triphosphate + 3 H2O <=> 7,8-Dihydroneopterin + 3 Orthophosphate
   note: natural substrates
   ids: KEGG R04620
- GTP cyclohydrolase I (EC 3.5.4.16) [Homo sapiens GCH1; Mus musculus Gch1; Saccharomyces cerevisiae S288C FOL2; Escherichia coli K-12 folE; Arabidopsis thaliana GCH1; Bacillus subtilis subsp. subtilis str. 168 folE, folE2]: 7,8-Dihydroneopterin 3'-triphosphate + H2O <=> 2,5-Diamino-6-(5'-triphosphoryl-3',4'-trihydroxy-2'-oxopentyl)-amino-4-oxopyrimidine
   note: the last step of four-step reaction (see R00424, R00428+R05046+R05048+R04639)   possibly spontaneous   following after R05048; natural substrates
   ids: KEGG R04639
- preQ1 synthase (EC 1.7.1.13) [Escherichia coli K-12 queF; Bacillus subtilis subsp. subtilis str. 168 queF]: 7-aminomethyl-7-carbaguanine + 2 NADP+ = 7-cyano-7-carbaguanine + 2 NADPH + 2 H+
   note: natural substrates
   ids: KEGG R07605; MetaCyc RXN0-4022; SABIO-RK 13537; BRENDA BR48717
- dihydromethanopterin reductase [NAD(P)+] (EC 1.5.1.47): 5,6,7,8-tetrahydromethanopterin + NADP+ = 7,8-dihydromethanopterin + NADPH + H+
   note: natural substrates
   ids: KEGG R03388; MetaCyc RXN-10029; BRENDA BR50394
- dihydrofolate reductase (EC 1.5.1.3) [Homo sapiens DHFR2, DHFR; Mus musculus Dhfr; Saccharomyces cerevisiae S288C DFR1; Escherichia coli K-12 folA, folM; Arabidopsis thaliana THY-1, THY-2; Bacillus subtilis subsp. subtilis str. 168 dfrA]; pteridine reductase (EC 1.5.1.33); 6,7-dihydropteridine reductase (EC 1.5.1.34) [Homo sapiens QDPR; Mus musculus Qdpr; Escherichia coli K-12 nfsB]; dihydromonapterin reductase (EC 1.5.1.50) [Escherichia coli K-12 folM]; methylenetetrahydrofolate reductase (NADPH) (EC 1.5.1.53) [Homo sapiens MTHFR; Mus musculus Mthfr; Saccharomyces cerevisiae S288C MET13]: quinonoid 7,8-(6H)-dihydrobiopterin + NADPH = 5,6,7,8-tetrahydrobiopterin + NADP+
   note: NADH (see R01793); natural substrates
   ids: KEGG R01794; MetaCyc RXN-14245; SABIO-RK 1883,7757; BRENDA BS319528,BS388536
- 6,7-dihydropteridine reductase (EC 1.5.1.34) [Homo sapiens QDPR; Mus musculus Qdpr; Escherichia coli K-12 nfsB]: quinonoid 7,8-(6H)-dihydrobiopterin + NADH = 5,6,7,8-tetrahydrobiopterin + NAD+
   note: NADH (see R01793); natural substrates
   ids: KEGG R01793; MetaCyc RXN-14245_WOP; SABIO-RK 1882; BRENDA BS319528_WOP,BS402604
- tetrahydrofolate synthase (EC 6.3.2.17) [Homo sapiens FPGS; Mus musculus Fpgs; Saccharomyces cerevisiae S288C RMA1, MET7; Escherichia coli K-12 folC; Arabidopsis thaliana FPGS1, FPGS2, FPGS3; Bacillus subtilis subsp. subtilis str. 168 folC]: ATP + tetrahydropteroyl-[gamma-Glu]n + L-glutamate = ADP + phosphate + tetrahydropteroyl-[gamma-Glu]n+1
   note: natural substrates
   ids: KEGG R04241; MetaCyc FOLYLPOLYGLUTAMATESYNTH-RXN; BRENDA BR109
- sepiapterin reductase (L-erythro-7,8-dihydrobiopterin forming) (EC 1.1.1.153) [Homo sapiens SPR; Mus musculus Spr]; carbonyl reductase (NADPH) (EC 1.1.1.184) [Homo sapiens CBR1, CBR3, DHRS4; Mus musculus Cbr1, Cbr2, Cbr3, Dhrs4]; aldose reductase (EC 1.1.1.21) [Homo sapiens AKR1B1; Mus musculus Akr1b7, Akr1b8, Akr1b1; Saccharomyces cerevisiae S288C GRE3]; 6-pyruvoyltetrahydropterin 2'-reductase (EC 1.1.1.220): 6-lactoyl-5,6,7,8-tetrahydropterin + NADP+ = 6-pyruvoyltetrahydropterin + NADPH + H+
   note: natural substrates
   ids: KEGG R04285; BRENDA BR29261
- 4a-hydroxytetrahydrobiopterin dehydratase (EC 4.2.1.96) [Homo sapiens PCBD2, PCBD1; Mus musculus Pcbd2, Pcbd1; Saccharomyces cerevisiae S288C YHL018W; Arabidopsis thaliana ATP1, PDL2]: 4a-hydroxy-tetrahydrobiopterin = 7,8-dihydrobiopterin + H2O
   note: natural substrates
   ids: KEGG R04734; MetaCyc RXN-7908; BRENDA BR468,BS2138
- sepiapterin reductase (L-erythro-7,8-dihydrobiopterin forming) (EC 1.1.1.153) [Homo sapiens SPR; Mus musculus Spr]: lactoyltetrahydropterin + NADPH + H+ = L-erythro-tetrahydrobiopterin + NADP+
   note: a part of three-step reaction (see R08208, R01813+R11762+R11763); natural substrates
   ids: KEGG R01813; BRENDA BS187320
- dihydrofolate reductase (EC 1.5.1.3) [Homo sapiens DHFR2, DHFR; Mus musculus Dhfr; Saccharomyces cerevisiae S288C DFR1; Escherichia coli K-12 folA, folM; Arabidopsis thaliana THY-1, THY-2; Bacillus subtilis subsp. subtilis str. 168 dfrA]; 6,7-dihydropteridine reductase (EC 1.5.1.34) [Homo sapiens QDPR; Mus musculus Qdpr; Escherichia coli K-12 nfsB]: dihydropteroylglutamic acid + NADH = tetrahydropteroylglutamate + NAD+
   note: two-step reaction (see R00936+R02235)   NADP+ (see R00940); natural substrates
   ids: KEGG R00937; BRENDA BS319536_WOP
- tetrahydrofolate synthase (EC 6.3.2.17) [Homo sapiens FPGS; Mus musculus Fpgs; Saccharomyces cerevisiae S288C RMA1, MET7; Escherichia coli K-12 folC; Arabidopsis thaliana FPGS1, FPGS2, FPGS3; Bacillus subtilis subsp. subtilis str. 168 folC]: ATP + (6S)-5,6,7,8-tetrahydropteroylglutamate + L-glutamate = ADP + phosphate + (6S)-5,6,7,8-tetrahydropteroyl-Glu2
   note: natural substrates
   ids: KEGG R00942; BRENDA BS369045,BS369050
- tyrosine 3-monooxygenase (EC 1.14.16.2) [Homo sapiens TH; Mus musculus Th]: L-Tyrosine + Tetrahydrobiopterin + Oxygen <=> 3,4-Dihydroxy-L-phenylalanine + 4a-Hydroxytetrahydrobiopterin
   note: natural substrates
   ids: KEGG R07212; SABIO-RK 7156; BRENDA BS377086
- phenylalanine 4-monooxygenase (EC 1.14.16.1) [Homo sapiens PAH; Mus musculus Pah]: L-phenylalanine + (6R)-L-erythro-5,6,7,8-tetrahydrobiopterin + O2 = L-tyrosine + 4a-hydroxy-(6R)-L-erythro-5,6,7,8-tetrahydrobiopterin
   note: natural substrates
   ids: KEGG R07211; SABIO-RK 8496; BRENDA BS386541
- phenylalanine 4-monooxygenase (EC 1.14.16.1) [Homo sapiens PAH; Mus musculus Pah]; tryptophan 5-monooxygenase (EC 1.14.16.4) [Homo sapiens TPH1, TPH2; Mus musculus Tph1, Tph2]: L-tryptophan + (6R)-L-erythro-5,6,7,8-tetrahydrobiopterin + O2 = 5-hydroxy-L-tryptophan + 4a-hydroxytetrahydrobiopterin
   note: natural substrates
   ids: KEGG R07213; SABIO-RK 8593; BRENDA BS386547
- folate gamma-glutamyl hydrolase (EC 3.4.19.9) [Homo sapiens GGH; Mus musculus Ggh; Arabidopsis thaliana GGH1, GGH2, GGH3]: THF-polyglutamate + (n-1) H2O <=> Tetrahydrofolate + (n-1) L-Glutamate
   note: natural substrates
   ids: KEGG R04242; MetaCyc RXN-3741
- GTP 3',8-cyclase (EC 4.1.99.22) [Homo sapiens MOCS1; Mus musculus Mocs1; Escherichia coli K-12 moaA; Arabidopsis thaliana CNX2; Bacillus subtilis subsp. subtilis str. 168 moaA]: GTP + S-Adenosyl-L-methionine + Reduced acceptor <=> (8S)-3',8-Cyclo-7,8-dihydroguanosine 5'-triphosphate + 5'-Deoxyadenosine + L-Methionine + Acceptor
   note: natural substrates, generic
   ids: KEGG R09394; MetaCyc RXN-8340
- dihydrofolate reductase (EC 1.5.1.3) [Homo sapiens DHFR2, DHFR; Mus musculus Dhfr; Saccharomyces cerevisiae S288C DFR1; Escherichia coli K-12 folA, folM; Arabidopsis thaliana THY-1, THY-2; Bacillus subtilis subsp. subtilis str. 168 dfrA]: Dihydrofolate + NAD+ <=> Folate + NADH + H+
   note: natural substrates
   ids: KEGG R02235
- molybdopterin synthase (EC 2.8.1.12) [Homo sapiens MOCS2; Mus musculus Mocs2; Escherichia coli K-12 moaE; Arabidopsis thaliana MOCS2; Bacillus subtilis subsp. subtilis str. 168 moaE]: Precursor Z + 2 Thiocarboxy-[sulfur-carrier protein] <=> Molybdopterin + 2 Sulfur-carrier protein
   note: Sulfur-carrier protein is MOCS2A [KO:K21232] or MoaD [KO:K03636].; natural substrates, protein
   ids: KEGG R09395
- dihydrofolate synthase (EC 6.3.2.12) [Saccharomyces cerevisiae S288C FOL3; Escherichia coli K-12 folC; Arabidopsis thaliana DHFS; Bacillus subtilis subsp. subtilis str. 168 folC]; tetrahydrofolate synthase (EC 6.3.2.17) [Homo sapiens FPGS; Mus musculus Fpgs; Saccharomyces cerevisiae S288C RMA1, MET7; Escherichia coli K-12 folC; Arabidopsis thaliana FPGS1, FPGS2, FPGS3; Bacillus subtilis subsp. subtilis str. 168 folC]: ATP + 7,8-dihydropteroate + L-glutamate = ADP + phosphate + 7,8-dihydropteroylglutamate
   note: natural substrates
   ids: KEGG R02237; MetaCyc DIHYDROFOLATESYNTH-RXN; BRENDA BR104
- aminodeoxychorismate lyase (EC 4.1.3.38) [Saccharomyces cerevisiae S288C ABZ2; Escherichia coli K-12 pabC; Arabidopsis thaliana DAAT; Bacillus subtilis subsp. subtilis str. 168 pabC]: 4-amino-4-deoxychorismate = 4-aminobenzoate + pyruvate
   note: ADC Lyase, PabC   see R01716; natural substrates
   ids: KEGG R05553; MetaCyc ADCLY-RXN; BRENDA BR47975
- dihydroneopterin aldolase (EC 4.1.2.25) [Saccharomyces cerevisiae S288C FOL1; Escherichia coli K-12 folB; Arabidopsis thaliana FOLB1, FOLB2, FOLB3; Bacillus subtilis subsp. subtilis str. 168 folB]: 7,8-dihydroneopterin = 6-(hydroxymethyl)-7,8-dihydropterin + glycolaldehyde
   note: natural substrates
   ids: KEGG R03504; MetaCyc H2NEOPTERINALDOL-RXN; SABIO-RK 3293; BRENDA BR357
-  (EC 3.6.1): 7,8-Dihydroneopterin + Orthophosphate <=> Dihydroneopterin phosphate + H2O
   note: natural substrates
   ids: KEGG R04621; MetaCyc DIHYDRONEOPTERIN-MONO-P-DEPHOS-RXN
- no enzyme assigned: 7,8-Dihydroneopterin + Acceptor <=> Neopterin + Reduced acceptor
   note: natural substrates, generic
   ids: KEGG R04622
- pteridine reductase (EC 1.5.1.33): 5,6,7,8-tetrahydrobiopterin + 2 NADP+ = biopterin + 2 NADPH + 2 H+
   note: natural substrates
   ids: KEGG R01812; MetaCyc 1.1.1.253-RXN; SABIO-RK 1898; BRENDA BR43855
- sepiapterin reductase (L-erythro-7,8-dihydrobiopterin forming) (EC 1.1.1.153) [Homo sapiens SPR; Mus musculus Spr]: L-erythro-tetrahydrobiopterin + 2 NADP+ = 6-pyruvoyl-5,6,7,8-tetrahydropterin + 2 NADPH + 2 H+
   note: three-step reaction (see R01813+R11762+R11763); natural substrates
   ids: KEGG R08208; MetaCyc RXN-8853; BRENDA BR50007
- dihydrofolate reductase (EC 1.5.1.3) [Homo sapiens DHFR2, DHFR; Mus musculus Dhfr; Saccharomyces cerevisiae S288C DFR1; Escherichia coli K-12 folA, folM; Arabidopsis thaliana THY-1, THY-2; Bacillus subtilis subsp. subtilis str. 168 dfrA]; pteridine reductase (EC 1.5.1.33): folate + NADPH + H+ = 7,8-dihydrofolate + NADP+
   note: natural substrates
   ids: KEGG R02236; MetaCyc RXN-18357,RXN-22709; SABIO-RK 2207; BRENDA BS461596
- dihydrofolate reductase (EC 1.5.1.3) [Homo sapiens DHFR2, DHFR; Mus musculus Dhfr; Saccharomyces cerevisiae S288C DFR1; Escherichia coli K-12 folA, folM; Arabidopsis thaliana THY-1, THY-2; Bacillus subtilis subsp. subtilis str. 168 dfrA]; pteridine reductase (EC 1.5.1.33); 6,7-dihydropteridine reductase (EC 1.5.1.34) [Homo sapiens QDPR; Mus musculus Qdpr; Escherichia coli K-12 nfsB]: folate + NADPH = 5,6,7,8-tetrahydrofolate + NADP+
   note: two-step reaction (see R00939+R02236)   NAD+ (see R00937); natural substrates
   ids: KEGG R00940; SABIO-RK 1256; BRENDA BS259283
-  (EC 2.5.1); dihydropteroate synthase (EC 2.5.1.15) [Saccharomyces cerevisiae S288C FOL1; Escherichia coli K-12 folP; Arabidopsis thaliana CytHPPK/DHPS, MitHPPK/DHPS; Bacillus subtilis subsp. subtilis str. 168 sul]: 6-(Hydroxymethyl)-7,8-dihydropterin + 4-Aminobenzoate <=> Dihydropteroate + H2O
   note: natural substrates
   ids: KEGG R03066; MetaCyc RXN-14226
- dihydrofolate reductase (EC 1.5.1.3) [Homo sapiens DHFR2, DHFR; Mus musculus Dhfr; Saccharomyces cerevisiae S288C DFR1; Escherichia coli K-12 folA, folM; Arabidopsis thaliana THY-1, THY-2; Bacillus subtilis subsp. subtilis str. 168 dfrA]: 7,8-dihydrofolate + NADH + H+ = 5,6,7,8-tetrahydrofolate + NAD+
   note: NADPH (see R00939); natural substrates
   ids: KEGG R00936; SABIO-RK 1254; BRENDA BS424618
- dihydrofolate reductase (EC 1.5.1.3) [Homo sapiens DHFR2, DHFR; Mus musculus Dhfr; Saccharomyces cerevisiae S288C DFR1; Escherichia coli K-12 folA, folM; Arabidopsis thaliana THY-1, THY-2; Bacillus subtilis subsp. subtilis str. 168 dfrA]; pteridine reductase (EC 1.5.1.33); 6,7-dihydropteridine reductase (EC 1.5.1.34) [Homo sapiens QDPR; Mus musculus Qdpr; Escherichia coli K-12 nfsB]; methylenetetrahydrofolate dehydrogenase (NADP+) (EC 1.5.1.5) [Homo sapiens MTHFD1, MTHFD2L; Mus musculus Mthfd1, Mthfd2l; Saccharomyces cerevisiae S288C ADE3, MIS1; Escherichia coli K-12 folD; Arabidopsis thaliana FOLD1, FOLD2, FOLD3, FOLD4; Bacillus subtilis subsp. subtilis str. 168 folD]; dihydromonapterin reductase (EC 1.5.1.50) [Escherichia coli K-12 folM]; methylenetetrahydrofolate reductase (NADPH) (EC 1.5.1.53) [Homo sapiens MTHFR; Mus musculus Mthfr; Saccharomyces cerevisiae S288C MET13]: 5,6,7,8-tetrahydrofolate + NADP+ = 7,8-dihydrofolate + NADPH + H+
   note: NADH (see R00936); natural substrates
   ids: KEGG R00939; MetaCyc DIHYDROFOLATEREDUCT-RXN,RXN-19329; SABIO-RK 100; BRENDA BR36900
- GTP cyclohydrolase II (EC 3.5.4.25) [Saccharomyces cerevisiae S288C RIB1; Escherichia coli K-12 ribA; Arabidopsis thaliana RIBA1, RIBA3; Bacillus subtilis subsp. subtilis str. 168 ribBA]: GTP + 4 H2O = formate + 2,5-diamino-6-hydroxy-4-(5-phospho-D-ribosylamino)pyrimidine + 2 phosphate
   note: multi-step reaction; natural substrates, multi-step reaction
   ids: KEGG R00425; MetaCyc GTP-CYCLOHYDRO-II-RXN; BRENDA BR26117
- GTP cyclohydrolase I (EC 3.5.4.16) [Homo sapiens GCH1; Mus musculus Gch1; Saccharomyces cerevisiae S288C FOL2; Escherichia coli K-12 folE; Arabidopsis thaliana GCH1; Bacillus subtilis subsp. subtilis str. 168 folE, folE2]: GTP + H2O <=> Formamidopyrimidine nucleoside triphosphate
   note: the first step of four-step reaction (see R00424, R00428+R05046+R05048+R04639)   subsequently R05046; natural substrates, nucleotide
   ids: KEGG R00428
- GTP cyclohydrolase I (EC 3.5.4.16) [Homo sapiens GCH1; Mus musculus Gch1; Saccharomyces cerevisiae S288C FOL2; Escherichia coli K-12 folE; Arabidopsis thaliana GCH1; Bacillus subtilis subsp. subtilis str. 168 folE, folE2]: Formamidopyrimidine nucleoside triphosphate + H2O <=> 2,5-Diaminopyrimidine nucleoside triphosphate + Formate
   note: the second step of four-step reaction (see R00424, R00428+R05046+R05048+R04639)   following after R00428   subsequently R05048; natural substrates, nucleotide
   ids: KEGG R05046
- GTP cyclohydrolase I (EC 3.5.4.16) [Homo sapiens GCH1; Mus musculus Gch1; Saccharomyces cerevisiae S288C FOL2; Escherichia coli K-12 folE; Arabidopsis thaliana GCH1; Bacillus subtilis subsp. subtilis str. 168 folE, folE2]: 2,5-Diaminopyrimidine nucleoside triphosphate <=> 2,5-Diamino-6-(5'-triphosphoryl-3',4'-trihydroxy-2'-oxopentyl)-amino-4-oxopyrimidine
   note: the third step of four-step reaction (see R00424, R00428+R05046+R05048+R04639)   maybe spontaneous (Amadori rearrangement)   following after R05046   subsequently R04639; natural substrates, nucleotide
   ids: KEGG R05048
Gene names in square brackets are Swiss-Prot proteins with that EC number.